Pathway figure: UV-induced cyclobutane dimers- structure (A) and repair by the Nucleotide Excision DNA Repair (NER) pathway (B)
Paper: UV Radiation and the Skin. John D’Orazio, et al. Int J Mol Sci. 2013 Jun;14(6):12222-12248. PMC3709783, F6
Possible Homo sapiens genes, matched automatically to the figure's text: XPA, ERCC4, ERCC5, DDB2, XPC, ERCC1

Caption: UV-induced cyclobutane dimers- structure (A) and repair by the Nucleotide Excision DNA Repair (NER) pathway (B). The NER pathway is mediated by at least eight enzymes that work together to identify bulky DNA lesions that distort the structure of the double helix, excise the damaged portion and replace the excised region by DNA synthesis directed by the complementary strand. Homozygous deficiency in any one of the NER enzymes leads to the clinical condition known as Xeroderma Pigmentosum (XP). Although not shown, NER can also be initiated in actively transcribed regions of the genome by involvement of the Cockayne syndrome proteins A and B.
